microRNA: hsa-miR-4474-5p
Species: Homo sapiens
Database: miRTarBase
Content: experimentally tested microRNA to target interactions; genes are those of the organism named

Weak evidence from HITS-CLIP, PMID 19536157 (2):
GPSM2 SLC24A2

Weak evidence from HITS-CLIP, PMID 23313552 (1):
TMCO1

Weak evidence from HITS-CLIP, PMID 23824327 (14):
CCDC93, DDX53, DNPEP, EBNA1BP2, FBXL4, FCHSD2, FRY, HIF1AN, KLHL7, NIBAN1, PRCP, RWDD1, UTP6, ZNF519

Weak evidence from HITS-CLIP, PMID 27418678 (3):
- COPS7B (COP9 signalosome subunit 7B)
- SHISA9 (shisa family member 9)
- SMIM21 (small integral membrane protein 21)

Weak evidence from HITS-CLIP, PMID 28735896 (2):
APLN, WDR13

Weak evidence from PAR-CLIP, PMID 20371350 (1):
RPL37

Weak evidence from PAR-CLIP, PMID 21572407 (2):
CEP55, ZNF84

Weak evidence from PAR-CLIP, PMID 22012620 (2):
PRIM1, SOD2

Weak evidence from PAR-CLIP, PMID 22100165 (4):
- CEP85L (centrosomal protein 85L)
- PHF14 (PHD finger protein 14)
- SLC35A1 (solute carrier family 35 member A1)
- SIRT1 (sirtuin 1)

Weak evidence from PAR-CLIP, PMID 23446348 (5):
ABHD18, GALK2, RRP36, SLC38A9, TUBG1

Weak evidence from PAR-CLIP, PMID 23592263 (6):
COL23A1, DAZAP2, ID3, SUMO1, TMEM50B, ZNF776

Weak evidence from PAR-CLIP, PMID 24398324 (1):
- NFATC2IP (nuclear factor of activated T cells 2 interacting protein)

Weak evidence from PAR-CLIP, PMID 26701625 (3):
- ITPRID2 (ITPR interacting domain containing 2)
- BCL2L1 (BCL2 like 1)
- DDR2 (discoidin domain receptor tyrosine kinase 2)
